5 reactions in ModelSEED biochemistry, ordered through shared intermediates.

1. NADH + H+ + Ubiquinone-8 => NAD + Ubiquinol-8
  dihydronicotinamide adenine dinucleotide-coenzyme Q reductase, rxn08975; EC 1.6.5.2, 1.6.5.3, 1.6.5.9
2. NADH + H+ + Ubiquinone-9 => NAD + ubiquinol(9)
  dihydronicotinamide adenine dinucleotide-coenzyme Q reductase, rxn36772; EC 1.6.5.2, 1.6.5.3
3. NADH + H+ + Ubidecarenone => NAD + ubiquinol(10)
  dihydronicotinamide adenine dinucleotide-coenzyme Q reductase, rxn36773; EC 1.6.5.2, 1.6.5.3
4. NADH + H+ + Ubiquinones <=> NAD + Ubiquinols
  dihydronicotinamide adenine dinucleotide-coenzyme Q reductase, rxn20240; EC 1.6.5.-, 1.6.5.3, 1.6.5.9
5. 3 H+ [inside] + Nitrate [inside] + Ubiquinols [inside] <=> H2O [inside] + 2 H+ [outside] + Nitrite [inside] + Ubiquinones [inside]
  unnamed reaction, rxn44268

These steps belong to the MetaCyc pathway nitrate reduction VIIIb (dissimilatory).
Classes: Nitrate Reduction; Electron Transfer; Nitrogen Compound Metabolism; Anaerobic Respiration; ; Inorganic Nutrient Metabolism; Generation of Precursor Metabolite and Energy; Degradation/Utilization/Assimilation